MNXR162307: reaction in the MetaNetX namespace

Reaction: 4-amino-2-methyl-5-(diphosphooxymethyl)pyrimidine + formate + 2'-deoxyadenosine + CO + L-methionine = 5-amino-1-(5-phospho-beta-D-ribosyl)imidazole + S-adenosyl-L-methionine
Not balanced or not checked.

The same reaction in each source database:
- BiGG PPS2: 2-Methyl-4-amino-5-hydroxymethylpyrimidine diphosphate + Deoxyadenosine + Formate + L-Methionine + Carbon monoxide = 5-amino-1-(5-phospho-D-ribosyl)imidazole + S-Adenosyl-L-methionine
